KRTAP9-7 (Homo sapiens): relations recorded in Comparative Toxicogenomics Database

KRTAP9-7 is affected by cadmium atom [PMID 35301059].